RAVER2
Organism: Homo sapiens
Identifier: Q9HCJ3
Protein name: Ribonucleoprotein PTB-binding 2

Regulation collected from pathway and interaction resources:
ATM (Serine-protein kinase ATM) acts on RAVER2 [SPIKE; PMID 17525332]
hsa-let-7a targets the mRNA of RAVER2 [miRTarBase; PMID 17637574]
hsa-miR-99a targets the mRNA of RAVER2 [miRTarBase; PMID 17637574]
hsa-miR-99b-5p targets the mRNA of RAVER2 [miRTarBase; PMID 17637574]

Intercellular roles and location: intracellular